Organism: Escherichia coli O6:H1 (strain CFT073 / ATCC 700928 / UPEC)

Member: Anhydro-N-acetylmuramic acid kinase, gene anmK (c2032), UniProt Q8FH85, EC 2.7.1.170
  1,6-anhydro-N-acetyl-beta-muramate + ATP + H2O = N-acetyl-D-muramate 6-phosphate + ADP + H(+) [RHEA:24952]
  Evidence for the pathway: by sequence model
Member: N-acetylmuramic acid 6-phosphate etherase, gene murQ (c2961), UniProt Q8FFB0, EC 4.2.1.126
  N-acetyl-D-muramate 6-phosphate + H2O = N-acetyl-D-glucosamine 6-phosphate + (R)-lactate [RHEA:26410]
  Evidence for the pathway: by sequence model

Pathway: 1,6-anhydro-N-acetylmuramate degradation (amino-sugar metabolism) in Escherichia coli O6:H1 (strain CFT073 / ATCC 700928 / UPEC).
